2 L-ascorbate + H2O2 = 2 monodehydro-L-ascorbate radical + 2 H2O
Rhea reaction RHEA:30263

Left side:
- 2 x L-ascorbate: CHEBI:38290; formula C6H7O6, charge -1; SMILES O=C1O[C@H]([C@@H](O)CO)C([O-])=C1O
- H2O2 [hydrogen peroxide]: CHEBI:16240; formula H2O2, charge 0; SMILES OO
Right side:
- 2 x monodehydro-L-ascorbate radical [monodehydro-L-ascorbate(1−)]: CHEBI:59513; formula C6H6O6, charge -1; SMILES [O]C1=C([O-])C(=O)O[C@@H]1[C@@H](O)CO
- 2 x H2O [water]: CHEBI:15377; formula H2O, charge 0; SMILES O
Reaction SMILES (left to right): [H][C@]1([C@@H](O)CO)OC(=O)C(O)=C1[O-].[H][C@]1([C@@H](O)CO)OC(=O)C(O)=C1[O-].[H]OO[H]>>[H][C@]1([C@@H](O)CO)OC(=O)C([O-])=C1[O].[H][C@]1([C@@H](O)CO)OC(=O)C([O-])=C1[O].[H]O[H].[H]O[H]
Status: approved, chemically balanced.
Cross-references: EcoCyc RXN-3521; MetaCyc RXN-3521; KEGG R09540
Comment: RHEA:30263 part of RHEA:22996
Specific form of: AH2 + H2O2 = A + 2 H2O (RHEA:30275)

Literature: PMID:6772104, PMID:15236572, PMID:16784232, PMID:6768357, PMID:7703247
